Siderophore biosynthesis in Rattus norvegicus (Rat)

Class: Siderophore biosynthesis

Member: Dehydrogenase/reductase SDR family member 6, gene Bdh2, UniProt D4A1J4, EC 1.1.1.-, 1.1.1.30, 1.1.1.104
  4-oxo-L-proline + NADH + H(+) => cis-4-hydroxy-L-proline + NAD(+) [RHEA:13601] PMID:35150746
  (R)-3-hydroxybutanoate + NAD(+) = acetoacetate + NADH + H(+) [RHEA:20521]
  Location: Cytoplasm
  Function: NAD(H)-dependent dehydrogenase/reductase with a preference for cyclic substrates (By similarity). Catalyzes stereoselective conversion of 4-oxo-L-proline to cis-4-hydroxy-L-proline, likely a detoxification mechanism for ketoprolines (PubMed:35150746). Mediates the formation of 2,5-dihydroxybenzoate (2,5-DHBA), a siderophore that chelates free cytoplasmic iron and associates with LCN2, thereby regulating iron transport and homeostasis while protecting cells against free radical-induced oxidative stress. The iron-siderophore complex is imported into mitochondria, providing an iron source for mitochondrial metabolic processes in particular heme synthesis (By similarity). May act as a 3-hydroxybutyrate dehydrogenase (By similarity).
  Evidence for the pathway: by similarity
